luminespib
Type: chemical
Organism: Homo sapiens
Identifier: CHEBI:83656

Targets:
luminespib (chemical) down-regulates HSP90AA1 by chemical inhibition. Other
luminespib (chemical) down-regulates HSP90AB1 by chemical inhibition. Other